Asrgl1 (MGI:MGI:1913764)
GO-CAM causal activity model. Organism: Mus musculus.

Annotated activities:
- Asrgl1 has asparaginase activity [GO_REF:0000008]
- Asrgl1 acts causally upstream of or within L-asparagine catabolic process [GO_REF:0000008]
Other statements:
- Asrgl1 (located in cytoplasm) [GO_REF:0000008]